A KEGG ortholog group

[Functional classification]
  KEGG Orthology (KO) > Brite Hierarchies > Protein families: signaling and cellular processes > Ion channels
  Ion channels > Voltage-gated cation channels > Potassium channel, voltage-gated (Kv)

The ortholog described above: potassium voltage-gated channel Shaker-related subfamily A, beta member 2
KEGG ortholog K04883
Symbol: KCNAB2

[Genes in model organisms]
  Homo sapiens (human): KCNAB2
  Mus musculus (house mouse): Kcnab2
  Drosophila melanogaster (fruit fly): Hk
  Rattus norvegicus (rat): Kcnab2
  Danio rerio (zebrafish): kcnab2b, kcnab2a

[Cross-references]
  GO: 0005249
  TC: 8.A.5.1.2

[References]
  McCormack K et al. Alternative splicing of the human Shaker K+ channel beta 1 gene and functional expression of the beta 2 gene product. FEBS Lett 370:32-6 (1995) PMID:7649300
  McCormack K et al. Genetic analysis of the mammalian K+ channel beta subunit Kvbeta 2 (Kcnab2). J Biol Chem 277:13219-28 (2002) PMID:11825900
